# LY2087101
Type: synthetic organic

Targets:
1. nicotinic acetylcholine receptor α2 subunit [CHRNA2] (allosteric modulator, positive, non-selective; human; PMID 16738207)
2. nicotinic acetylcholine receptor α4 subunit [CHRNA4] (allosteric modulator, positive, non-selective; human; potentiates α4β2 and α4β4; PMID 16738207)
3. nicotinic acetylcholine receptor α7 subunit [CHRNA7] (allosteric modulator, positive, non-selective; human; (α7)5:Type 1; PMID 16738207)